Organism: Mus musculus

Receptors in cell-cell communication lists:
Htr2c (5-hydroxytryptamine receptor 2C): listed by Baccin 2020, Cain 2020, CellTalkDB, LIANA mouse consensus, OmniPath ligrecextra, Skelly 2018; membrane ligand; curators' verdict: not expressed; PMID 12006486, 28298427
Abca1 (Phospholipid-transporting ATPase ABCA1): listed by Cain 2020, CellTalkDB, LIANA mouse consensus, OmniPath ligrecextra, Skelly 2018; PMID 16192275
Kcnj4 (Inward rectifier potassium channel 4): listed by Cain 2020, LIANA mouse consensus, Skelly 2018
Q8R434: listed by OmniPath ligrecextra; PMID 32196115

Ligand: Lin7c
Protein name: Protein lin-7 homolog C